# HSPA5
Organism: Homo sapiens

Complexes listed under this subunit:
1. HSPA5, FICD [PDB; PDB:6zmd]
2. HT_SC_Cluster104: HSPA5, VPS53, VPS52, VPS54 [Compleat]
3. ERdj3-BiP complex: HSPA5, DNAJB11 [Compleat; PMID 15525676]
4. endoplasmic reticulum chaperone complex: HSPA5, DNAJC10, MZB1 [Compleat; PMID 18400946]
5. HSPA5 x2 [PDB; PDB:3ldl, PDB:3ldo, PDB:3ldp, PDB:3ldn, PDB:7n1r, PDB:5f2r, PDB:6cz1, PDB:6dws]